Candidate Homo sapiens genes, from OCR of the figure and alias matching: IFNG, TNIP3, TRIM8, STAT3, PIAS3

Caption: The TRIM8, NF-κB and JAK-STAT pathways. Pro-inflammatory cytokines (TNFα e IL-1β) promote NF-κB activation through TRIM8. In the nucleus, TRIM8 promotes the translocation of PIAS3 in the cytoplasm where it is then degraded. PIAS3 in the nucleus interacts with RelA (alias p65) preventing NF-κB activation. Moreover, TRIM8 promotes TAK1 Lys63- linked polyubiquitination leading to IKK kinase activation. IκBα phosphorylation mediated by IKK leads to its degradation and NF-κB translocation in the nucleus. TAK1 also induces the activating phosphorylation of downstream MAPK/p38 and JNK signaling pathways. Long non-coding RNA Nespas directly interacts with TAK1 and inhibits TRIM8-induced Lys63- linked polyubiquitination. Furthermore, TRIM8 induces the activation of the JAK-STAT pathway promoted by IFN-γ through the degradation of two STAT protein inhibitors, PIAS3 and SOCS-1.
Paper: Emerging Roles of TRIM8 in Health and Disease. Flaviana Marzano, et al. Cells. 2021 Mar;10(3):561. PMC7998878, F3
Pathway figure: TRIM8, NFKB and JAK-STAT pathways
